CPX-1022
GO-CAM causal activity model. Organism: Saccharomyces cerevisiae S288C.

Activities:
1. activity of CPX-1022 [PMID 12133835, PMID 12221123]
   occurs in: plasma membrane [PMID 12133835, PMID 12221123]

Gene products: CPX-1022